KSHV-ORF57 inhibition of host P-body formation (Human-HHV8)
Organism: Homo sapiens, Human herpesvirus 8 strain GK18
Type: Gene Ontology causal activity model
Gene products: AGO2, ORF57, TNRC6A

Activities in causal order:
1. protein sequestering activity, enabled by ORF57 [PMID 31400113]
   input: AGO2 [PMID 31400113]; TNRC6A [PMID 31400113]
   occurs in: host cell cytoplasm [PMID 31400113]
   part of: positive regulation of viral life cycle [PMID 31400113]
   removes input for (-) step 2 (TNRC6A protein-macromolecule adaptor activity) [PMID 31400113]
2. protein-macromolecule adaptor activity, enabled by TNRC6A [PMID 22681889]
   input: AGO2 [PMID 31400113]
   occurs in: P-body [PMID 31400113]
   part of: P-body assembly [PMID 31400113]
   directly positively regulates (+) step 3 (AGO2 RNA endonuclease activity) [PMID 22681889]
3. RNA endonuclease activity, enabled by AGO2 [PMID 18178619]
   occurs in: P-body [PMID 22915799]
   part of: P-body assembly [PMID 31400113]